Complex: Irf4-Nlrp3 complex
Organism: Mus musculus
Source: CORUM 5.0

Subunits:
1. Irf4
2. Nlrp3